Reaction: 3-hydroxypyruvate + NH4(+) + H2O2 = O2 + L-serine + H2O
Mass and charge balanced.

The same reaction in each source database:
- Rhea: L-serine + O2 + H2O = 3-hydroxypyruvate + H2O2 + NH4(+)
- SABIO-RK: H2O + L-Serine + O2 = NH3 + H2O2 + 3-Hydroxypyruvate

Names: L-amino-acid oxidase
EC numbers: 1.4.3.2 (L-amino-acid oxidase)
Source identifiers: Rhea 61344, SABIO-RK 10076
MetaNetX MNXR129419
